CBLC
Organism: Homo sapiens
Identifier: Q9ULV8
Protein name: E3 ubiquitin-protein ligase CBL-C

Regulation collected from pathway and interaction resources:
- SRC (Proto-oncogene tyrosine-protein kinase Src) activates CBLC [HINT, HPRD, Lit-BM-17, PhosphoPoint, PhosphoSite, RLIMS-P, SIGNOR, iPTMnet; PMID 14661060, 22888118, 9988270, 20525694, 24425877]
- EGFR (Epidermal growth factor receptor) activates CBLC [CancerCellMap, HINT, HPRD, Lit-BM-17, NetPath, PhosphoPoint, SPIKE, Wang; PMID 10362357, 22888118]
- ARHGEF7 (Rho guanine nucleotide exchange factor 7) inhibits CBLC [SIGNOR; PMID 14505571]
- BIRC6+RPS27A complex activates CBLC [SIGNOR; PMID 34199813]
- BIRC6+UBA52 complex activates CBLC [SIGNOR; PMID 34199813]
- BIRC6+UBB complex activates CBLC [SIGNOR; PMID 34199813]
- BIRC6+UBC complex activates CBLC [SIGNOR; PMID 34199813]
- EPHB6 (Ephrin type-B receptor 6) activates CBLC [SIGNOR; PMID 34360976]
- INPPL1 (Phosphatidylinositol 3,4,5-trisphosphate 5-phosphatase 2) inhibits CBLC [SIGNOR; PMID 15668240]
- LRIG1 (Leucine-rich repeats and immunoglobulin-like domains protein 1) activates CBLC [SIGNOR; PMID 15282549]
- LYN (Tyrosine-protein kinase Lyn) acts on CBLC [HPRD, PhosphoPoint; PMID 10362357]
- RPS27A+UBE2A complex activates CBLC [SIGNOR; PMID 34199813]
- RPS27A+UBE2B complex activates CBLC [SIGNOR; PMID 34199813]
- RPS27A+UBE2C complex activates CBLC [SIGNOR; PMID 34199813]
- RPS27A+UBE2D1 complex activates CBLC [SIGNOR; PMID 34199813]
- RPS27A+UBE2D2 complex activates CBLC [SIGNOR; PMID 34199813]
- RPS27A+UBE2D3 complex activates CBLC [SIGNOR; PMID 34199813]
- RPS27A+UBE2D4 complex activates CBLC [SIGNOR; PMID 34199813]
- RPS27A+UBE2E1 complex activates CBLC [SIGNOR; PMID 34199813]
- RPS27A+UBE2E2 complex activates CBLC [SIGNOR; PMID 34199813]
- RPS27A+UBE2E3 complex activates CBLC [SIGNOR; PMID 34199813]
- RPS27A+UBE2G1 complex activates CBLC [SIGNOR; PMID 34199813]
- RPS27A+UBE2G2 complex activates CBLC [SIGNOR; PMID 34199813]
- RPS27A+UBE2H complex activates CBLC [SIGNOR; PMID 34199813]
- RPS27A+UBE2I complex activates CBLC [SIGNOR; PMID 34199813]
- RPS27A+UBE2J1 complex activates CBLC [SIGNOR; PMID 34199813]
- RPS27A+UBE2J2 complex activates CBLC [SIGNOR; PMID 34199813]
- RPS27A+UBE2K complex activates CBLC [SIGNOR; PMID 34199813]
- RPS27A+UBE2L3 complex activates CBLC [SIGNOR; PMID 34199813]
- RPS27A+UBE2L5 complex activates CBLC [SIGNOR; PMID 34199813]
- RPS27A+UBE2L6 complex activates CBLC [SIGNOR; PMID 34199813]
- RPS27A+UBE2M complex activates CBLC [SIGNOR; PMID 34199813]
- RPS27A+UBE2N complex activates CBLC [SIGNOR; PMID 34199813]
- RPS27A+UBE2NL complex activates CBLC [SIGNOR; PMID 34199813]
- RPS27A+UBE2Q1 complex activates CBLC [SIGNOR; PMID 34199813]
- RPS27A+UBE2Q2 complex activates CBLC [SIGNOR; PMID 34199813]
- RPS27A+UBE2R2 complex activates CBLC [SIGNOR; PMID 34199813]
- RPS27A+UBE2S complex activates CBLC [SIGNOR; PMID 34199813]
- RPS27A+UBE2T complex activates CBLC [SIGNOR; PMID 34199813]
- RPS27A+UBE2U complex activates CBLC [SIGNOR; PMID 34199813]
- RPS27A+UBE2V1 complex activates CBLC [SIGNOR; PMID 34199813]
- RPS27A+UBE2V2 complex activates CBLC [SIGNOR; PMID 34199813]
- RPS27A+UBE2W complex activates CBLC [SIGNOR; PMID 34199813]
- RPS27A+UBE2Z complex activates CBLC [SIGNOR; PMID 34199813]
- UBA52+UBE2A complex activates CBLC [SIGNOR; PMID 34199813]
- UBA52+UBE2B complex activates CBLC [SIGNOR; PMID 34199813]
- UBA52+UBE2C complex activates CBLC [SIGNOR; PMID 34199813]
- UBA52+UBE2D1 complex activates CBLC [SIGNOR; PMID 34199813]
- UBA52+UBE2D2 complex activates CBLC [SIGNOR; PMID 34199813]
- UBA52+UBE2D3 complex activates CBLC [SIGNOR; PMID 34199813]
- UBA52+UBE2D4 complex activates CBLC [SIGNOR; PMID 34199813]
- UBA52+UBE2E1 complex activates CBLC [SIGNOR; PMID 34199813]
- UBA52+UBE2E2 complex activates CBLC [SIGNOR; PMID 34199813]
- UBA52+UBE2E3 complex activates CBLC [SIGNOR; PMID 34199813]
- UBA52+UBE2G1 complex activates CBLC [SIGNOR; PMID 34199813]
- UBA52+UBE2G2 complex activates CBLC [SIGNOR; PMID 34199813]
- UBA52+UBE2H complex activates CBLC [SIGNOR; PMID 34199813]
- UBA52+UBE2I complex activates CBLC [SIGNOR; PMID 34199813]
- UBA52+UBE2J1 complex activates CBLC [SIGNOR; PMID 34199813]
- UBA52+UBE2J2 complex activates CBLC [SIGNOR; PMID 34199813]
- UBA52+UBE2K complex activates CBLC [SIGNOR; PMID 34199813]
- UBA52+UBE2L3 complex activates CBLC [SIGNOR; PMID 34199813]
- UBA52+UBE2L5 complex activates CBLC [SIGNOR; PMID 34199813]
- UBA52+UBE2L6 complex activates CBLC [SIGNOR; PMID 34199813]
- UBA52+UBE2M complex activates CBLC [SIGNOR; PMID 34199813]
- UBA52+UBE2N complex activates CBLC [SIGNOR; PMID 34199813]
- UBA52+UBE2NL complex activates CBLC [SIGNOR; PMID 34199813]
- UBA52+UBE2Q1 complex activates CBLC [SIGNOR; PMID 34199813]
- UBA52+UBE2Q2 complex activates CBLC [SIGNOR; PMID 34199813]
- UBA52+UBE2R2 complex activates CBLC [SIGNOR; PMID 34199813]
- UBA52+UBE2S complex activates CBLC [SIGNOR; PMID 34199813]
- UBA52+UBE2T complex activates CBLC [SIGNOR; PMID 34199813]
- UBA52+UBE2U complex activates CBLC [SIGNOR; PMID 34199813]
- UBA52+UBE2V1 complex activates CBLC [SIGNOR; PMID 34199813]
- UBA52+UBE2V2 complex activates CBLC [SIGNOR; PMID 34199813]
- UBA52+UBE2W complex activates CBLC [SIGNOR; PMID 34199813]
- UBA52+UBE2Z complex activates CBLC [SIGNOR; PMID 34199813]
- UBB+UBE2A complex activates CBLC [SIGNOR; PMID 34199813]
- UBB+UBE2B complex activates CBLC [SIGNOR; PMID 34199813]
- UBB+UBE2C complex activates CBLC [SIGNOR; PMID 34199813]
- UBB+UBE2D1 complex activates CBLC [SIGNOR; PMID 34199813]
- UBB+UBE2D2 complex activates CBLC [SIGNOR; PMID 34199813]
- UBB+UBE2D3 complex activates CBLC [SIGNOR; PMID 34199813]
- UBB+UBE2D4 complex activates CBLC [SIGNOR; PMID 34199813]
- UBB+UBE2E1 complex activates CBLC [SIGNOR; PMID 34199813]
- UBB+UBE2E2 complex activates CBLC [SIGNOR; PMID 34199813]
- UBB+UBE2E3 complex activates CBLC [SIGNOR; PMID 34199813]
- UBB+UBE2G1 complex activates CBLC [SIGNOR; PMID 34199813]
- UBB+UBE2G2 complex activates CBLC [SIGNOR; PMID 34199813]
- UBB+UBE2H complex activates CBLC [SIGNOR; PMID 34199813]
- UBB+UBE2I complex activates CBLC [SIGNOR; PMID 34199813]
- UBB+UBE2J1 complex activates CBLC [SIGNOR; PMID 34199813]
- UBB+UBE2J2 complex activates CBLC [SIGNOR; PMID 34199813]
- UBB+UBE2K complex activates CBLC [SIGNOR; PMID 34199813]
- UBB+UBE2L3 complex activates CBLC [SIGNOR; PMID 34199813]
- UBB+UBE2L5 complex activates CBLC [SIGNOR; PMID 34199813]
- UBB+UBE2L6 complex activates CBLC [SIGNOR; PMID 34199813]
- UBB+UBE2M complex activates CBLC [SIGNOR; PMID 34199813]
- UBB+UBE2N complex activates CBLC [SIGNOR; PMID 34199813]
- UBB+UBE2NL complex activates CBLC [SIGNOR; PMID 34199813]
- UBB+UBE2Q1 complex activates CBLC [SIGNOR; PMID 34199813]
- UBB+UBE2Q2 complex activates CBLC [SIGNOR; PMID 34199813]
- UBB+UBE2R2 complex activates CBLC [SIGNOR; PMID 34199813]
- UBB+UBE2S complex activates CBLC [SIGNOR; PMID 34199813]
- UBB+UBE2T complex activates CBLC [SIGNOR; PMID 34199813]
- UBB+UBE2U complex activates CBLC [SIGNOR; PMID 34199813]
- UBB+UBE2V1 complex activates CBLC [SIGNOR; PMID 34199813]
- UBB+UBE2V2 complex activates CBLC [SIGNOR; PMID 34199813]
- UBB+UBE2W complex activates CBLC [SIGNOR; PMID 34199813]
- UBB+UBE2Z complex activates CBLC [SIGNOR; PMID 34199813]
- UBC+UBE2A complex activates CBLC [SIGNOR; PMID 34199813]
- UBC+UBE2B complex activates CBLC [SIGNOR; PMID 34199813]
- UBC+UBE2C complex activates CBLC [SIGNOR; PMID 34199813]
- UBC+UBE2D1 complex activates CBLC [SIGNOR; PMID 34199813]
- UBC+UBE2D2 complex activates CBLC [SIGNOR; PMID 34199813]
- UBC+UBE2D3 complex activates CBLC [SIGNOR; PMID 34199813]
- UBC+UBE2D4 complex activates CBLC [SIGNOR; PMID 34199813]
- UBC+UBE2E1 complex activates CBLC [SIGNOR; PMID 34199813]
- UBC+UBE2E2 complex activates CBLC [SIGNOR; PMID 34199813]
- UBC+UBE2E3 complex activates CBLC [SIGNOR; PMID 34199813]
- UBC+UBE2G1 complex activates CBLC [SIGNOR; PMID 34199813]
- UBC+UBE2G2 complex activates CBLC [SIGNOR; PMID 34199813]
- UBC+UBE2H complex activates CBLC [SIGNOR; PMID 34199813]
- UBC+UBE2I complex activates CBLC [SIGNOR; PMID 34199813]
- UBC+UBE2J1 complex activates CBLC [SIGNOR; PMID 34199813]
- UBC+UBE2J2 complex activates CBLC [SIGNOR; PMID 34199813]
- UBC+UBE2K complex activates CBLC [SIGNOR; PMID 34199813]
- UBC+UBE2L3 complex activates CBLC [SIGNOR; PMID 34199813]
- UBC+UBE2L5 complex activates CBLC [SIGNOR; PMID 34199813]
- UBC+UBE2L6 complex activates CBLC [SIGNOR; PMID 34199813]
- UBC+UBE2M complex activates CBLC [SIGNOR; PMID 34199813]
- UBC+UBE2N complex activates CBLC [SIGNOR; PMID 34199813]
- UBC+UBE2NL complex activates CBLC [SIGNOR; PMID 34199813]
- UBC+UBE2Q1 complex activates CBLC [SIGNOR; PMID 34199813]
- UBC+UBE2Q2 complex activates CBLC [SIGNOR; PMID 34199813]
- UBC+UBE2R2 complex activates CBLC [SIGNOR; PMID 34199813]
- UBC+UBE2S complex activates CBLC [SIGNOR; PMID 34199813]
- UBC+UBE2T complex activates CBLC [SIGNOR; PMID 34199813]
- UBC+UBE2U complex activates CBLC [SIGNOR; PMID 34199813]
- UBC+UBE2V1 complex activates CBLC [SIGNOR; PMID 34199813]
- UBC+UBE2V2 complex activates CBLC [SIGNOR; PMID 34199813]
- UBC+UBE2W complex activates CBLC [SIGNOR; PMID 34199813]
- UBC+UBE2Z complex activates CBLC [SIGNOR; PMID 34199813]
- Signalling regulators without a cited paper, each activates CBLC: ABL1, BCR, INSR, SH2B2 [Wang]
- Phosphorylation at Tyr341 by SRC [PhosphoSite, RLIMS-P, SIGNOR; PMID 20525694]
- Binding partners, no direction known: CBLC [HINT, NetPath; PMID 22888118, 10086340, 10362357]; CRK [CancerCellMap, HINT, HPRD, Lit-BM-17, NetPath, SPIKE, Wang; PMID 10362357, 10571044, 25814554, 16713569]; HCFC1 [KEGG]; ITCH [DOMINO, HPRD, IntAct, Lit-BM-17, SPIKE; PMID 12226085]; SPRY2 [CancerCellMap, HPRD, NetPath, SPIKE; PMID 12234920, 16189514]

Intercellular roles and location: intracellular
NetPath pathways: Epidermal growth factor receptor (EGFR)